(R)-Chiral alcohol (cpd19620) in ModelSEED biochemistry

formula C16H15O5RS, charge 0; SMILES *SC(=O)C[C@H](O)Cc1cc2cccc(O)c2c(O)c1C(C)=O

KEGG C18355

Formed in:
- NADPH + H+ + Octaketide bicyclic intermediate <=> NADP + (R)-Chiral alcohol (rxn16158, EC 1.1.1.-)
Consumed in:
- (R)-Chiral alcohol <=> (R)-Hemiketal (rxn16159)